Caption: CSPG4 signalling pathways. CSPG4 activates two major signalling cascades via its cytoplasmic domain: (i) the FAK integrin signalling pathway and (ii) the MAPK/ERK1/2 pathway. (i) The scaffold protein syntenin physically interacts with Src, and at the same time, integrin engagement recruits and stimulates the autophosphorylation of FAK. Syntenin then promotes FAK/Src complex formation to initiate phosphorylation of p130cas and PI3K. p130Cas phosphorylation initiates activation of the small Rho GTPase Rac, leading to cytoskeletal reorganisation. PI3K phosphorylation activates AKT which regulates transcriptional activity of NF-κB, leading to survival chemoresistance. (ii) CSPG4 activates MAPK/ERK1/2 signalling through RTK-dependent and independent mechanisms. Activation of CSPG4 causes activation of small GTPase Ras, which stimulates MEK phosphorylation and then ERK1/2 phosphorylation. ERK1/2 then unregulated MITF and c-Met leading to enhanced EMT. ERK1/2 also has other targets, and along with Rac, promotes migration, proliferation, and angiogenesis.
Paper: Chondroitin Sulfate Proteoglycan 4 as a Marker for Aggressive Squamous Cell Carcinoma. Kathryn Chen, et al. Cancers (Basel). 2022 Nov;14(22):5564. PMC9688099, F2
Pathway figure: Chondroitin Sulfate Proteoglycan 4 as a Marker for Aggressive Squamous Cell Carcinoma
